One subsystem of iIT341, a genome-scale metabolic model of Helicobacter pylori 26695: 3 reactions and 2 genes.

- D-Arabinose 5-phosphate + H2O + Phosphoenolpyruvate → 3-Deoxy-D-manno-octulosonate 8-phosphate + Phosphate in the cytosol. 3-deoxy -D-manno-octulosonic -acid 8-phosphate synthase (EC 2.5.1.55), encoded by HP0003. Rhea 14054, 14053; KEGG R03254; MetaNetX MNXR141202.
- H2O + 3-Deoxy-D-manno-octulosonate 8-phosphate → 3-Deoxy-D-manno-2-octulosonate + Phosphate in the cytosol. 3-deoxy-manno-octulosonate-8-phosphatase (EC 3.1.3.45), no gene assigned. Rhea 11501, 11503; MetaNetX MNXR141191.
- CTP + 3-Deoxy-D-manno-2-octulosonate → CMP-3-deoxy-D-manno-octulosonate + Diphosphate in the cytosol. 3-deoxy-manno-octulosonate cytidylyltransferase (EC 2.7.7.38), encoded by HP0230. Rhea 23449, 23448; MetaNetX MNXR100932.

Genes: HP0230, HP0003

Subsystem: LPS Biosynthesis - cmpkdo